Organism: Homo sapiens

Ligands in cell-cell communication lists:
1. BMP3 (Bone morphogenetic protein 3): listed by OmniPath ligrecextra; inhibition
2. CHRD (Chordin): listed by OmniPath ligrecextra; inhibition
3. GREM1 (Gremlin-1): listed by OmniPath ligrecextra; inhibition
4. GREM2 (Gremlin-2): listed by OmniPath ligrecextra; inhibition
5. LEFTY1 (Left-right determination factor 1): listed by OmniPath ligrecextra; inhibition
6. LEFTY2 (Left-right determination factor 2): listed by OmniPath ligrecextra; inhibition
7. NBL1 (Neuroblastoma suppressor of tumorigenicity 1): listed by OmniPath ligrecextra; inhibition
8. NOG (Noggin): listed by OmniPath ligrecextra; inhibition

Receptor: BMP8A
Protein name: Bone morphogenetic protein 8A